Organism: Homo sapiens

Complexes listed under this subunit:
HLA-DRA, HLA-DRB1, [this subunit] [PDB; PDB:6biy]
PU.1-associated protein complex: CEACAM5, CEACAM1, SPI1, NUCLEOLIN, CEACAM8, CEACAM6, MECP2, [this subunit] [Compleat; PMID 14647463]

Subunit: H2BC1